Tanshinone IIA Protects Against Cerebral Ischemia Reperfusion Injury by Regulating Microglial Activation and Polarization via NFKB Pathway
Tanshinone IIA Protects Against Cerebral Ischemia Reperfusion Injury by Regulating Microglial Activation and Polarization via NF-κB Pathway. Zhibing Song, et al. Front Pharmacol. 2021;12:641848. PMC8090935, F8

A graphical representation of the neuroprotective mechanisms of Tanshinone IIA against the stroke-induced neuroinflammation by NF-κB signaling pathway.

Possible Homo sapiens genes, matched automatically to the figure's text: NFKB1, IKBKB, RELA, SYT1, GORASP1, WNK1, TNF, IL6, IL13
